# Shroom family
Organism: Homo sapiens
Source: HGNC, mainclass

Members (4):
SHROOM1, SHROOM2, SHROOM3, SHROOM4